Diuron
Oryzias latipes, Comparative Toxicogenomics Database, MeSH D004237

Effects on cell and tissue processes:
- [Diuron affects the susceptibility to Testosterone] which results in increased negative regulation of intracellular estrogen receptor signaling pathway, in Tissues (PMID 28728110)
